Organism: Canis lupus familiaris
Source: PhosphoSitePlus regulatory sites

Modified sites with a known effect (1):
- S322 phosphorylation: YNKYKYNsYRDCMLL | domain SNF | function: activity, inhibited | note: Taurine transport mediated by the S322A mutant was increased 3-fold as compared with the wild-type molecule | PMID 10477138

Protein: SLC6A6 (solute carrier family 6 member 6)
Protein type: Membrane protein, integral; Membrane protein, multi-pass; Transporter; Transporter, SLC family
UniProt: Q00589
